MTF-1 (Metal response element-binding Transcription Factor-1)
Drosophila melanogaster, DroID transcription factor to gene interactions

Targets from REDfly-18-JAN-11 (1):
Fer1HCH
